Organism: Homo sapiens
Location: Cell membrane; Single-pass type I membrane protein (Potential)
General function: Involved in calcium ion binding
Specific function: Potential calcium-dependent cell-adhesion protein
Domains: Cadherin (PF00028), Cadherin_2 (PF08266), Protocadherin (PF08374)

Associated metabolites
Calcium

Gene Ontology
Component: cell part; membrane; plasma membrane
Function: ion binding; cation binding; metal ion binding; binding; calcium ion binding
Process: cellular process; cell adhesion; cell-cell adhesion; homophilic cell adhesion

References
PMID 12420223, PMID 12815422, PMID 11003707, PMID 14727141, PMID 17357069, PMID 16331680

Protein: Protocadherin-11 Y-linked (gene PCDH11Y, UniProt Q9BZA8, HMDBP07867); also called PCDH-Y, Protocadherin on the Y chromosome, Protocadherin prostate cancer, Protocadherin-11, Protocadherin-22, Protocadherin-PC